Haecon_GEMv05: Transport reactions (part 10 of 17)
Organism: Haemonchus contortus
3575 reactions and 234 genes.

1928. MAR09772
   eicosanoate [lysosome] => eicosanoate [cytosol]

1929. MAR09773
   elaidate [lysosome] => elaidate [cytosol]

1930. MAR09774
   EPA [lysosome] => EPA [cytosol]

1931. MAR02575
   EPA [cytosol] <=> EPA [peroxisome]

1932. MAR02564
   EPA [cytosol] <=> EPA [nucleus]

1933. MAR02569
   EPA [cytosol] <=> EPA [endoplasmic reticulum]

1934. MAR09775
   gamma-linolenate [lysosome] => gamma-linolenate [cytosol]

1935. MAR09776
   heneicosanoic acid [lysosome] => heneicosanoic acid [cytosol]

1936. MAR09777
   lauric acid [lysosome] => lauric acid [cytosol]

1937. MAR00190
   ATP [cytosol] + H2O [cytosol] + lauric acid [cytosol] => ADP [cytosol] + H+ [cytosol] + lauric acid [extracellular] + Pi [cytosol]
   Genes: V3C99_001529 or V3C99_005458
   Evidence: PMID 16858612

1938. MAR00187
   lauric acid [extracellular] => lauric acid [cytosol]
   Genes: V3C99_005615 or V3C99_008969 or V3C99_009717
   Evidence: PMID 12856180, 12883891, 11023036, 1554704, 18021224, 4553030, 793184, 8725559, 8781017, 12739169

1939. MAR09778
   lignocerate [lysosome] => lignocerate [cytosol]

1940. MAR09779
   linoleate [lysosome] => linoleate [cytosol]

1941. MAR09780
   linolenate [lysosome] => linolenate [cytosol]

1942. MAR09781
   margaric acid [lysosome] => margaric acid [cytosol]

1943. MAR09782
   mead acid [lysosome] => mead acid [cytosol]

1944. MAR09783
   myristic acid [lysosome] => myristic acid [cytosol]

1945. MAR09784
   nervonic acid [lysosome] => nervonic acid [cytosol]

1946. MAR09785
   nonadecylic acid [lysosome] => nonadecylic acid [cytosol]

1947. MAR09786
   oleate [lysosome] => oleate [cytosol]

1948. MAR09787
   omega-3-arachidonic acid [lysosome] => omega-3-arachidonic acid [cytosol]

1949. MAR09788
   palmitate [lysosome] => palmitate [cytosol]

1950. MAR09789
   palmitolate [lysosome] => palmitolate [cytosol]

1951. MAR09790
   pentadecylic acid [lysosome] => pentadecylic acid [cytosol]

1952. MAR09791
   physeteric acid [lysosome] => physeteric acid [cytosol]

1953. MAR09792
   stearate [lysosome] => stearate [cytosol]

1954. MAR09794
   tricosanoic acid [lysosome] => tricosanoic acid [cytosol]

1955. MAR09795
   tridecylic acid [lysosome] => tridecylic acid [cytosol]

1956. MAR09796
   ximenic acid [lysosome] => ximenic acid [cytosol]

1957. MAR00652
   CDP-ethanolamine [cytosol] <=> CDP-ethanolamine [Golgi apparatus]

1958. MAR00717
   CMP [cytosol] <=> CMP [Golgi apparatus]

1959. MAR00731
   ceramide pool [cytosol] => ceramide pool [Golgi apparatus]
   Genes: V3C99_006383

1960. MAR00732
   CoA [cytosol] <=> CoA [Golgi apparatus]

1961. MAR04892
   H2O [cytosol] <=> H2O [Golgi apparatus]

1962. MAR04902
   O2 [cytosol] <=> O2 [Golgi apparatus]

1963. MAR04955
   disialyl-T antigen [Golgi apparatus] => disialyl-T antigen [cytosol]

1964. MAR07173
   disialyl-T antigen [cytosol] <=> disialyl-T antigen [extracellular]

1965. MAR06577
   PI pool [cytosol] <=> PI pool [Golgi apparatus]

1966. MAR06578
   ATP [cytosol] <=> ATP [Golgi apparatus]
   Genes: V3C99_002839 or V3C99_009340 or V3C99_010290 or V3C99_013504 or V3C99_016837

1967. MAR07201
   Xyl-L-Ser-[protein] [endoplasmic reticulum] => Xyl-L-Ser-[protein] [Golgi apparatus]

1968. MAR07431
   [protein]-L-serine [cytosol] <=> [protein]-L-serine [Golgi apparatus]

1969. MAR07435
   UDP-N-acetylglucosamine [cytosol] => UDP-N-acetylglucosamine [Golgi apparatus]

1970. MAR07434
   UDP-N-acetylglucosamine [cytosol] + UMP [Golgi apparatus] <=> UDP-N-acetylglucosamine [Golgi apparatus] + UMP [cytosol]
   Genes: V3C99_012495

1971. MAR07715
   UMP [cytosol] <=> UMP [lysosome]

1972. MAR00917
   UMP [cytosol] => UMP [Golgi apparatus]

1973. MAR00918
   UDP-galactose [cytosol] + UMP [Golgi apparatus] <=> UDP-galactose [Golgi apparatus] + UMP [cytosol]
   Genes: V3C99_006536 or V3C99_010263 or V3C99_012495

1974. MAR04125
   UDP-xylose [cytosol] + UMP [Golgi apparatus] <=> UDP-xylose [Golgi apparatus] + UMP [cytosol]
   Genes: V3C99_006536

1975. MAR07204
   UDP-glucuronate [cytosol] + UMP [Golgi apparatus] <=> UDP-glucuronate [Golgi apparatus] + UMP [cytosol]

1976. MAR08857
   UDP-glucose [cytosol] + UMP [Golgi apparatus] <=> UDP-glucose [Golgi apparatus] + UMP [cytosol]
   Genes: V3C99_006536 or V3C99_010263 or V3C99_012495

1977. MAR04126
   UDP-xylose [endoplasmic reticulum] + UMP [cytosol] => UDP-xylose [cytosol] + UMP [endoplasmic reticulum]
   Evidence: PMID 9759482

1978. MAR04879
   UDP-glucose [cytosol] + UMP [endoplasmic reticulum] <=> UDP-glucose [endoplasmic reticulum] + UMP [cytosol]
   Evidence: PMID 9759482

1979. MAR04878
   UDP-glucose [cytosol] <=> UDP-glucose [endoplasmic reticulum]
   Evidence: PMID 7050120

1980. MAR04880
   UDP-glucuronate [cytosol] + UMP [endoplasmic reticulum] <=> UDP-glucuronate [endoplasmic reticulum] + UMP [cytosol]
   Genes: V3C99_012495
   Evidence: PMID 9759482

1981. MAR04123
   UDP-glucuronate [cytosol] <=> UDP-glucuronate [endoplasmic reticulum]
   Evidence: PMID 16611737, 18307097

1982. MAR08369
   UDP-N-acetyl-D-galactosamine [cytosol] + UMP [endoplasmic reticulum] <=> UDP-N-acetyl-D-galactosamine [endoplasmic reticulum] + UMP [cytosol]
   Genes: V3C99_012495

1983. MAR08859
   UMP [cytosol] <=> UMP [endoplasmic reticulum]

1984. MAR04881
   UDP-N-acetylglucosamine [cytosol] + UMP [endoplasmic reticulum] => UDP-N-acetylglucosamine [endoplasmic reticulum] + UMP [cytosol]
   Genes: V3C99_012495
   Evidence: PMID 12759756, 17466261, 9759482

1985. MAR07437
   sialyl-Tn antigen [Golgi apparatus] => sialyl-Tn antigen [cytosol]

1986. MAR07184
   sialyl-Tn antigen [cytosol] <=> sialyl-Tn antigen [extracellular]

1987. MAR07693
   CMP [Golgi apparatus] + CMP-N-acetylneuraminate [cytosol] <=> CMP [cytosol] + CMP-N-acetylneuraminate [Golgi apparatus]
   Genes: V3C99_002592

1988. MAR07694
   H+ [cytosol] + K+ [Golgi apparatus] <=> H+ [Golgi apparatus] + K+ [cytosol]
   Genes: V3C99_003299 or V3C99_017331

1989. MAR07695
   H+ [cytosol] + Na+ [Golgi apparatus] <=> H+ [Golgi apparatus] + Na+ [cytosol]
   Genes: V3C99_003299 or V3C99_017331

1990. MAR07743
   GDP [cytosol] + H+ [cytosol] <=> GDP [Golgi apparatus] + H+ [Golgi apparatus]
   Genes: V3C99_016551 or V3C99_019105

1991. MAR07793
   H+ [cytosol] <=> H+ [Golgi apparatus]

1992. MAR08084
   cGMP [cytosol] <=> cGMP [Golgi apparatus]

1993. MAR08086
   cAMP [cytosol] <=> cAMP [Golgi apparatus]

1994. MAR08153
   gal-glcnac-gal-globoside [cytosol] <=> gal-glcnac-gal-globoside [Golgi apparatus]

1995. MAR08157
   sialyl(1,3)-sialyl(2,6)-galactosylgloboside [cytosol] <=> sialyl(1,3)-sialyl(2,6)-galactosylgloboside [Golgi apparatus]

1996. MAR08160
   sialyl(2,3)-sialyl(2,6)-galactosylgloboside [cytosol] <=> sialyl(2,3)-sialyl(2,6)-galactosylgloboside [Golgi apparatus]

1997. MAR08163
   disialylgalactosylgloboside [cytosol] <=> disialylgalactosylgloboside [Golgi apparatus]

1998. MAR08195
   beta-GalNAc-globoside [cytosol] <=> beta-GalNAc-globoside [Golgi apparatus]

1999. MAR08199
   alpha-GalNAc-globoside [cytosol] <=> alpha-GalNAc-globoside [Golgi apparatus]

2000. MAR08205
   D-galactosyl-N-acylsphingosine [cytosol] <=> D-galactosyl-N-acylsphingosine [Golgi apparatus]

2001. MAR08207
   sulfatide galactocerebroside [cytosol] <=> sulfatide galactocerebroside [Golgi apparatus]

2002. MAR08213
   digalactosylceramidesulfate [cytosol] <=> digalactosylceramidesulfate [Golgi apparatus]

2003. MAR08215
   digalactosylceramide [cytosol] <=> digalactosylceramide [Golgi apparatus]

2004. MAR08222
   fucosyl-galactosylgloboside [cytosol] <=> fucosyl-galactosylgloboside [Golgi apparatus]

2005. MAR08230
   9-O-acetylated-GD3 [cytosol] <=> 9-O-acetylated-GD3 [Golgi apparatus]

2006. MAR08232
   9-O-acetylated-GT3 [cytosol] <=> 9-O-acetylated-GT3 [Golgi apparatus]

2007. MAR08241
   SM pool [cytosol] <=> SM pool [Golgi apparatus]

2008. Vesicle Transport of Sphingomyelin from Golgi to Extracellular (MAR12084)
   SM pool [Golgi apparatus] => SM pool [extracellular]

2009. Endocytosis of Sphingomyelin (MAR12085)
   ATP [lysosome] + H2O [lysosome] + SM pool [extracellular] => ADP [lysosome] + H+ [lysosome] + Pi [lysosome] + SM pool [lysosome]

2010. MAR08252
   galgalgalthcrm heparan sulfate [cytosol] <=> galgalgalthcrm heparan sulfate [Golgi apparatus]

2011. MAR08265
   fucacgalfucgalacglcgalgluside heparan sulfate [cytosol] <=> fucacgalfucgalacglcgalgluside heparan sulfate [Golgi apparatus]

2012. MAR08269
   fucgalfucgalacglcgalgluside heparan sulfate [cytosol] <=> fucgalfucgalacglcgalgluside heparan sulfate [Golgi apparatus]

2013. MAR08272
   glycolipid [cytosol] <=> glycolipid [Golgi apparatus]

2014. MAR08282
   galfuc12gal14acglcgalgluside heparan sulfate [cytosol] <=> galfuc12gal14acglcgalgluside heparan sulfate [Golgi apparatus]

2015. MAR08289
   type III A glycolipid [cytosol] <=> type III A glycolipid [Golgi apparatus]

2016. MAR08296
   type IIIAb [cytosol] <=> type IIIAb [Golgi apparatus]

2017. MAR08299
   galfucgalacglcgal14acglcgalgluside heparan sulfate [cytosol] <=> galfucgalacglcgal14acglcgalgluside heparan sulfate [Golgi apparatus]

2018. Blood Group Intracellular Transport (MAR01340), EC 3.2.1.23
   galfucgalacglcgal14acglcgalgluside heparan sulfate [Golgi apparatus] <=> G00083 [cytosol]

2019. MAR09646
   G00083 [cytosol] <=> G00083 [extracellular]

2020. MAR08303
   galgalfucfucgalacglcgalacglcgal14acglcgalgluside heparan sulfate [cytosol] <=> galgalfucfucgalacglcgalacglcgal14acglcgalgluside heparan sulfate [Golgi apparatus]

2021. MAR08310
   fucfucfucgalacglc13galacglcgal14acglcgalgluside heparan sulfate [cytosol] <=> fucfucfucgalacglc13galacglcgal14acglcgalgluside heparan sulfate [Golgi apparatus]

2022. MAR08312
   fucfuc132galacglcgal14acglcgalgluside heparan sulfate [cytosol] <=> fucfuc132galacglcgal14acglcgalgluside heparan sulfate [Golgi apparatus]

2023. MAR08314
   fucfucfucgalacglcgal14acglcgalgluside heparan sulfate [cytosol] <=> fucfucfucgalacglcgal14acglcgalgluside heparan sulfate [Golgi apparatus]

2024. MAR08320
   IV3Neu5Ac,III4Fuc-Lc4Cer [cytosol] <=> IV3Neu5Ac,III4Fuc-Lc4Cer [Golgi apparatus]

2025. MAR08323
   lacto-N-fucopentaosyl-III-ceramide [cytosol] <=> lacto-N-fucopentaosyl-III-ceramide [Golgi apparatus]

2026. MAR08328
   3,8-LD1 [cytosol] <=> 3,8-LD1 [Golgi apparatus]

2027. MAR08335
   III3Fuc-nLc6Cer [cytosol] <=> III3Fuc-nLc6Cer [Golgi apparatus]

2028. MAR08338
   VI3NeuAc-nLc6Cer [cytosol] <=> VI3NeuAc-nLc6Cer [Golgi apparatus]

2029. MAR08673
   CO2 [cytosol] <=> CO2 [Golgi apparatus]

2030. MAR08793
   PAP [Golgi apparatus] => PAP [cytosol]

2031. MAR08834
   Pi [Golgi apparatus] => Pi [cytosol]

2032. MAR08856
   UDP-galactose [cytosol] => UDP-galactose [Golgi apparatus]

2033. MAR08874
   IV3NeuAc,III3Fuc-nLc4Cer [cytosol] <=> IV3NeuAc,III3Fuc-nLc4Cer [Golgi apparatus]

2034. MAR08880
   GD1beta [cytosol] <=> GD1beta [Golgi apparatus]

2035. MAR08882
   GD1c [cytosol] <=> GD1c [Golgi apparatus]

2036. MAR08895
   GP1calpha [cytosol] <=> GP1calpha [Golgi apparatus]

2037. MAR08897
   GP1c [cytosol] <=> GP1c [Golgi apparatus]

2038. MAR08900
   GQ1balpha [cytosol] <=> GQ1balpha [Golgi apparatus]

2039. MAR08902
   GQ1b [cytosol] <=> GQ1b [Golgi apparatus]

2040. MAR08904
   GT1a [cytosol] <=> GT1a [Golgi apparatus]

2041. MAR08920
   mannose [Golgi apparatus] => mannose [cytosol]

2042. MAR09664
   1,2-diacylglycerol-LD-TAG pool [Golgi apparatus] => 1,2-diacylglycerol-LD-TAG pool [cytosol]

2043. MAR09665
   AMP [Golgi apparatus] <=> AMP [cytosol]

2044. MAR09666
   phosphatidate-LD-PC pool [Golgi apparatus] => phosphatidate-LD-PC pool [cytosol]

2045. phosphatidate-LD-PC pool transport(Cytosol to Mitochondria) (MAR10052)
   phosphatidate-LD-PC pool [cytosol] <=> phosphatidate-LD-PC pool [mitochondria]

2046. MAR09667
   n5m2masn [Golgi apparatus] <=> n5m2masn [cytosol]

2047. MAR09648
   n5m2masn [cytosol] <=> n5m2masn [extracellular]

2048. MAR09668
   glcnac-alpha-1,4-core 2 [Golgi apparatus] <=> glcnac-alpha-1,4-core 2 [cytosol]

2049. MAR09655
   glcnac-alpha-1,4-core 2 [cytosol] <=> glcnac-alpha-1,4-core 2 [extracellular]

2050. MAR09669
   core 5 [Golgi apparatus] <=> core 5 [cytosol]

2051. MAR09660
   core 5 [cytosol] <=> core 5 [extracellular]

2052. MAR09670
   core 7 [Golgi apparatus] <=> core 7 [cytosol]

2053. MAR09661
   core 7 [cytosol] <=> core 7 [extracellular]

2054. MAR09671
   core 8 [Golgi apparatus] <=> core 8 [cytosol]

2055. MAR09662
   core 8 [cytosol] <=> core 8 [extracellular]

2056. MAR07182
   G00032 [Golgi apparatus] => G00032 [extracellular]

2057. MAR07330
   G00022 [Golgi apparatus] => G00022 [extracellular]

2058. MAR04313
   D-glucitol [cytosol] <=> D-glucitol [Golgi apparatus]
   Genes: V3C99_002839 or V3C99_009340 or V3C99_010290 or V3C99_013504 or V3C99_016837

2059. MAR07307
   (alpha-D-mannosyl)8-beta-D-mannosyl-diacetylchitobiosyl-L-asparagine (protein) [endoplasmic reticulum] => (alpha-D-mannosyl)8-beta-D-mannosyl-diacetylchitobiosyl-L-asparagine (protein) [Golgi apparatus]

2060. MAR01809
   5beta-cholestan-3alpha,7alpha,12alpha-triol [cytosol] <=> 5beta-cholestan-3alpha,7alpha,12alpha-triol [endoplasmic reticulum]

2061. MAR00730
   ceramide pool [cytosol] <=> ceramide pool [endoplasmic reticulum]
   Genes: V3C99_003304 or V3C99_006383 or V3C99_015092
   Evidence: PMID 10856719

2062. MAR00768
   glucosylceramide pool [cytosol] => glucosylceramide pool [endoplasmic reticulum]
   Genes: V3C99_006383
   Evidence: PMID 10856719

2063. MAR00966
   5(S)-HETE [cytosol] => 5(S)-HETE [endoplasmic reticulum]

2064. MAR01035
   GSH [cytosol] <=> GSH [endoplasmic reticulum]

2065. MAR01143
   5-oxo-6-trans-LTB4 [cytosol] <=> 5-oxo-6-trans-LTB4 [endoplasmic reticulum]

2066. MAR01189
   5-oxo-(6E)-12-epi-LTB4 [cytosol] <=> 5-oxo-(6E)-12-epi-LTB4 [endoplasmic reticulum]

2067. MAR01240
   10,11-dihydro-20-trihydroxy-LTB4 [endoplasmic reticulum] => 10,11-dihydro-20-trihydroxy-LTB4 [cytosol]

2068. MAR01252
   20-CoA-20-oxo-LTB4 [cytosol] <=> 20-CoA-20-oxo-LTB4 [endoplasmic reticulum]

2069. MAR01269
   10,11-dihydro-LTB4-CoA [cytosol] => 10,11-dihydro-LTB4-CoA [endoplasmic reticulum]

2070. MAR01306
   prostaglandin G2 [cytosol] <=> prostaglandin G2 [endoplasmic reticulum]

2071. MAR01311
   prostaglandin H2 [cytosol] <=> prostaglandin H2 [endoplasmic reticulum]

2072. Transport of Thromboxane B2 (MAR01316)
   thromboxane B2 [cytosol] <=> thromboxane B2 [endoplasmic reticulum]

2073. MAR01331
   prostaglandin D2 [cytosol] <=> prostaglandin D2 [endoplasmic reticulum]

2074. MAR01937
   pregnenolone [cytosol] <=> pregnenolone [endoplasmic reticulum]

2075. MAR01998
   cortisol [cytosol] <=> cortisol [endoplasmic reticulum]

2076. MAR02039
   estrone [cytosol] <=> estrone [endoplasmic reticulum]

2077. MAR02066
   estrone-2,3-quinone [cytosol] <=> estrone-2,3-quinone [endoplasmic reticulum]

2078. MAR02081
   estrone-3,4-quinone [cytosol] <=> estrone-3,4-quinone [endoplasmic reticulum]

2079. MAR02092
   17beta-estradiol-3,4-quinone [cytosol] <=> 17beta-estradiol-3,4-quinone [endoplasmic reticulum]

2080. MAR02103
   17beta-estradiol-2,3-quinone [cytosol] <=> 17beta-estradiol-2,3-quinone [endoplasmic reticulum]

2081. MAR02554
   leukotriene B5 [cytosol] <=> leukotriene B5 [endoplasmic reticulum]

2082. MAR03953
   6-phospho-D-gluconate [cytosol] <=> 6-phospho-D-gluconate [endoplasmic reticulum]

2083. MAR04846
   AMP [cytosol] + ATP [endoplasmic reticulum] <=> AMP [endoplasmic reticulum] + ATP [cytosol]
   Evidence: PMID 14598172, 18406340, 9759482

2084. MAR04876
   ribose-5-phosphate [cytosol] <=> ribose-5-phosphate [endoplasmic reticulum]

2085. MAR04877
   ribulose-5-phosphate [cytosol] <=> ribulose-5-phosphate [endoplasmic reticulum]
   Evidence: PMID 16756494

2086. MAR04883
   H2O [cytosol] <=> H2O [endoplasmic reticulum]
   Evidence: PMID 3888072, 4684694

2087. MAR04894
   O2 [cytosol] <=> O2 [endoplasmic reticulum]

2088. ATP:ADP phosphatransferase (MAR04906)
   ADP [endoplasmic reticulum] + ATP [cytosol] => ADP [cytosol] + ATP [endoplasmic reticulum]
   Genes: V3C99_003714 or V3C99_006384
   Evidence: PMID 1459, 18406340, 8132483, 14598172

2089. MAR04913
   CoA [cytosol] <=> CoA [endoplasmic reticulum]
   Evidence: PMID 14598172

2090. MAR04917
   CO2 [cytosol] <=> CO2 [endoplasmic reticulum]
   Evidence: PMID 3888072, 911815

2091. MAR04941
   CMP [cytosol] <=> CMP [endoplasmic reticulum]
   Evidence: PMID 7325681

2092. MAR05012
   N-acetyl-D-mannosamine [endoplasmic reticulum] => N-acetyl-D-mannosamine [extracellular]

2093. MAR05203
   apoB100 [cytosol] => apoB100 [endoplasmic reticulum]
   Evidence: PMID 12006608

2094. MAR05205
   apoA1 [cytosol] => apoA1 [endoplasmic reticulum]
   Evidence: PMID 12006608

2095. MAR05207
   apoC1 [cytosol] => apoC1 [endoplasmic reticulum]
   Evidence: PMID 12006608

2096. MAR05209
   apoC2 [cytosol] => apoC2 [endoplasmic reticulum]
   Evidence: PMID 12006608

2097. MAR05210
   apoC3 [cytosol] => apoC3 [endoplasmic reticulum]
   Evidence: PMID 12006608

2098. MAR05211
   apoE [cytosol] => apoE [endoplasmic reticulum]
   Evidence: PMID 12006608

2099. MAR05245
   VLDL [endoplasmic reticulum] => VLDL [extracellular]

2100. MAR00006, EC 3.1.1.34, 3.1.1.23
   VLDL => 10385 TAG-VLDL pool + VLDL remnant  (extracellular)
   Genes: V3C99_016068

2101. Triacylglycerol Transport (MAR01728), EC 3.1.6.2
   TAG-VLDL pool [extracellular] <=> TAG-VLDL pool [cytosol]

2102. TAG-VLDL pool transport (Cytosol to Endoplasmic reticulum) (MAR10041)
   TAG-VLDL pool [cytosol] <=> TAG-VLDL pool [endoplasmic reticulum]

2103. MAR05342
   H+ [cytosol] + Pi [cytosol] <=> H+ [endoplasmic reticulum] + Pi [endoplasmic reticulum]
   Genes: V3C99_001342
   Evidence: PMID 8691743

2104. MAR05347
   PPi [cytosol] <=> PPi [endoplasmic reticulum]
   Evidence: PMID 3031070, 6253473

2105. MAR05354
   CDP-choline [cytosol] <=> CDP-choline [endoplasmic reticulum]

2106. MAR06387
   Na+ [cytosol] + Pi [cytosol] <=> Na+ [endoplasmic reticulum] + Pi [endoplasmic reticulum]
   Evidence: PMID 17466261

2107. MAR06388
   Pi [endoplasmic reticulum] + PPi [cytosol] <=> Pi [cytosol] + PPi [endoplasmic reticulum]
   Evidence: PMID 8691743

2108. MAR06425
   alpha-tocotrienol [cytosol] <=> alpha-tocotrienol [endoplasmic reticulum]

2109. MAR06430
   13-carboxy-alpha-tocotrienol [endoplasmic reticulum] => 13-carboxy-alpha-tocotrienol [cytosol]

2110. MAR06431
   13-carboxy-alpha-tocotrienol [cytosol] => 13-carboxy-alpha-tocotrienol [mitochondria]

2111. MAR06445
   13-carboxy-gamma-tocotrienol [endoplasmic reticulum] => 13-carboxy-gamma-tocotrienol [cytosol]

2112. MAR06446
   13-carboxy-gamma-tocotrienol [cytosol] => 13-carboxy-gamma-tocotrienol [mitochondria]

2113. MAR06463
   gamma-tocopherol [cytosol] <=> gamma-tocopherol [endoplasmic reticulum]

2114. MAR06468
   13-carboxy-gamma-tocopherol [cytosol] <=> 13-carboxy-gamma-tocopherol [endoplasmic reticulum]

2115. MAR06475
   alpha-tocopherol [cytosol] <=> alpha-tocopherol [endoplasmic reticulum]

2116. MAR06480
   13-carboxy-alpha-tocopherol [endoplasmic reticulum] => 13-carboxy-alpha-tocopherol [cytosol]

2117. MAR06481
   13-carboxy-alpha-tocopherol [cytosol] => 13-carboxy-alpha-tocopherol [mitochondria]

2118. MAR06629
   retinol [cytosol] <=> retinol [endoplasmic reticulum]

2119. MAR06990
   iodide [cytosol] <=> iodide [endoplasmic reticulum]

2120. MAR07257
   dolichyl-phosphate [endoplasmic reticulum] => dolichyl-phosphate [cytosol]

2121. MAR07272
   dolichyl-phosphate-D-mannose [cytosol] => dolichyl-phosphate-D-mannose [endoplasmic reticulum]

2122. MAR07273
   G00006 [cytosol] => G00006 [endoplasmic reticulum]

2123. MAR07766
   SAM [cytosol] <=> SAM [endoplasmic reticulum]

2124. MAR07768
   SAH [cytosol] <=> SAH [endoplasmic reticulum]

2125. MAR07772
   NAD+ [endoplasmic reticulum] => NAD+ [cytosol]

2126. MAR07776
   NADH [cytosol] => NADH [endoplasmic reticulum]

2127. MAR07778
   NADP+ [endoplasmic reticulum] => NADP+ [cytosol]

2128. MAR07780
   NADPH [cytosol] => NADPH [endoplasmic reticulum]

2129. MAR07784
   AMP [cytosol] <=> AMP [endoplasmic reticulum]

2130. MAR07789
   FADH2 [cytosol] => FADH2 [endoplasmic reticulum]

2131. MAR07791
   FAD [endoplasmic reticulum] => FAD [cytosol]

2132. MAR07929
   11-deoxycortisol [cytosol] <=> 11-deoxycortisol [endoplasmic reticulum]

2133. MAR07933
   11-deoxycorticosterone [cytosol] <=> 11-deoxycorticosterone [endoplasmic reticulum]

2134. MAR07947
   pregnenolone sulfate [cytosol] <=> pregnenolone sulfate [endoplasmic reticulum]

2135. MAR07949
   cholesterol-sulfate [cytosol] <=> cholesterol-sulfate [endoplasmic reticulum]

2136. MAR07953
   dehydroepiandrosterone [cytosol] <=> dehydroepiandrosterone [endoplasmic reticulum]

2137. MAR07956
   testosterone [cytosol] <=> testosterone [endoplasmic reticulum]

2138. MAR07960
   6beta-hydroxytestosterone [cytosol] <=> 6beta-hydroxytestosterone [endoplasmic reticulum]

2139. MAR07963
   estrone-glucuronide [cytosol] <=> estrone-glucuronide [endoplasmic reticulum]

2140. MAR07966
   androsterone-glucuronide [cytosol] <=> androsterone-glucuronide [endoplasmic reticulum]

2141. MAR07969
   estradiol-17beta [cytosol] <=> estradiol-17beta [endoplasmic reticulum]

2142. MAR07981
   etiocholan-3alpha-ol-17-one 3-glucuronide [cytosol] <=> etiocholan-3alpha-ol-17-one 3-glucuronide [endoplasmic reticulum]

2143. MAR07983
   estriol [cytosol] <=> estriol [endoplasmic reticulum]

2144. MAR07985
   16-glucuronide-estriol [cytosol] <=> 16-glucuronide-estriol [endoplasmic reticulum]

2145. MAR07988
   5-alpha-dihydrotestosterone [cytosol] <=> 5-alpha-dihydrotestosterone [endoplasmic reticulum]

2146. MAR07989
   5alpha-dihydrotestosterone-glucuronide [cytosol] <=> 5alpha-dihydrotestosterone-glucuronide [endoplasmic reticulum]

2147. MAR08030
   N6,N6,N6-trimethyl-L-lysine [endoplasmic reticulum] => N6,N6,N6-trimethyl-L-lysine [cytosol]

2148. Transport of N6, N6, N6-Trimethyl-L-Lysine, Diffusion (MAR10405)
   N6,N6,N6-trimethyl-L-lysine [cytosol] <=> N6,N6,N6-trimethyl-L-lysine [extracellular]

2149. MAR08058
   ebastine [cytosol] <=> ebastine [endoplasmic reticulum]

2150. MAR08060
   hydroxylated-ebastine [cytosol] <=> hydroxylated-ebastine [endoplasmic reticulum]

2151. MAR08234
   sphingosine-1-phosphate [cytosol] <=> sphingosine-1-phosphate [endoplasmic reticulum]

2152. MAR08236
   sphingosine [cytosol] <=> sphingosine [endoplasmic reticulum]

2153. MAR08239
   sphinganine-1-phosphate [cytosol] <=> sphinganine-1-phosphate [endoplasmic reticulum]

2154. MAR08347
   L-gulono-1,4-lactone [cytosol] => L-gulono-1,4-lactone [endoplasmic reticulum]

2155. MAR08350
   D-glucurono-6,3-lactone [cytosol] <=> D-glucurono-6,3-lactone [endoplasmic reticulum]

2156. MAR08351
   L-gulonate [endoplasmic reticulum] => L-gulonate [cytosol]

2157. MAR08358
   acetaldehyde [cytosol] <=> acetaldehyde [endoplasmic reticulum]

2158. MAR08382
   glucosaminyl-acylphosphatidylinositol [cytosol] => glucosaminyl-acylphosphatidylinositol [endoplasmic reticulum]

2159. MAR08553
   LTD4 [cytosol] <=> LTD4 [endoplasmic reticulum]

2160. MAR08594
   androsterone [cytosol] <=> androsterone [endoplasmic reticulum]

2161. MAR08651
   carbamoyl-phosphate [cytosol] + Pi [cytosol] + PPi [cytosol] <=> carbamoyl-phosphate [endoplasmic reticulum] + Pi [endoplasmic reticulum] + PPi [endoplasmic reticulum]

2162. MAR08681
   corticosterone [cytosol] <=> corticosterone [endoplasmic reticulum]

2163. MAR08715
   retinoyl-glucuronide [endoplasmic reticulum] => retinoyl-glucuronide [cytosol]

2164. MAR08714
   retinoyl-glucuronide [cytosol] => retinoyl-glucuronide [extracellular]

2165. MAR08716
   13-cis-retinoate [cytosol] => 13-cis-retinoate [endoplasmic reticulum]

2166. MAR08719
   13-cis-retinoyl-glucuronide [endoplasmic reticulum] => 13-cis-retinoyl-glucuronide [cytosol]

2167. MAR08718
   13-cis-retinoyl-glucuronide [cytosol] => 13-cis-retinoyl-glucuronide [extracellular]

2168. MAR08851
   testosterone glucuronide [cytosol] <=> testosterone glucuronide [endoplasmic reticulum]

2169. MAR08855
   thromboxane A2 [cytosol] <=> thromboxane A2 [endoplasmic reticulum]

2170. MAR08906
   4-hydroxy-17beta-estradiol [cytosol] <=> 4-hydroxy-17beta-estradiol [endoplasmic reticulum]

2171. MAR08914
   leukotriene A4 [cytosol] <=> leukotriene A4 [endoplasmic reticulum]

2172. MAR08915
   leukotriene B4 [cytosol] <=> leukotriene B4 [endoplasmic reticulum]

2173. MAR08919
   mannose [endoplasmic reticulum] => mannose [cytosol]

2174. MAR08921
   methanol [cytosol] <=> methanol [endoplasmic reticulum]

2175. MAR09625
   1,2-diacylglycerol-LD-PE pool [endoplasmic reticulum] => 1,2-diacylglycerol-LD-PE pool [cytosol]

2176. MAR09627
   LacCer pool [endoplasmic reticulum] <=> LacCer pool [cytosol]

2177. MAR09640
   LacCer pool [cytosol] <=> LacCer pool [extracellular]

2178. MAR08202
   LacCer pool [cytosol] <=> LacCer pool [lysosome]

2179. MAR08145
   LacCer pool [cytosol] <=> LacCer pool [Golgi apparatus]

2180. MAR09628
   GSSG [endoplasmic reticulum] <=> GSSG [cytosol]

2181. Oxidized Glutathione Irreversible Active Transport (Rbc) (MAR11312)
   ATP [cytosol] + GSSG [cytosol] + H2O [cytosol] => ADP [cytosol] + GSSG [extracellular] + H+ [cytosol] + Pi [cytosol]
   Evidence: PMID 21749716

2182. MAR09629
   gpi_sig [endoplasmic reticulum] <=> gpi_sig [cytosol]

2183. MAR09635
   gpi_sig [cytosol] <=> gpi_sig [extracellular]

2184. MAR09630
   m3gacpail_prot heparan sulfate [endoplasmic reticulum] <=> m3gacpail_prot heparan sulfate [cytosol]

2185. MAR09658
   m3gacpail_prot heparan sulfate [cytosol] <=> m3gacpail_prot heparan sulfate [extracellular]

2186. MAR09631
   mem2emgacpail_prot heparan sulfate [endoplasmic reticulum] <=> mem2emgacpail_prot heparan sulfate [cytosol]

2187. MAR09663
   mem2emgacpail_prot heparan sulfate [cytosol] <=> mem2emgacpail_prot heparan sulfate [extracellular]

2188. MAR09632
   dem2emgacpail_prot heparan sulfate [endoplasmic reticulum] <=> dem2emgacpail_prot heparan sulfate [cytosol]

2189. MAR09654
   dem2emgacpail_prot heparan sulfate [cytosol] <=> dem2emgacpail_prot heparan sulfate [extracellular]

2190. MAR09633
   dgpi_prot heparan sulfate [endoplasmic reticulum] <=> dgpi_prot heparan sulfate [cytosol]

2191. MAR09653
   dgpi_prot heparan sulfate [cytosol] <=> dgpi_prot heparan sulfate [extracellular]

2192. MAR09634
   ethanolamine-phosphate [endoplasmic reticulum] <=> ethanolamine-phosphate [cytosol]

2193. Transport of Ethanolamine Phosphate (MAR09827)
   ethanolamine-phosphate [extracellular] <=> ethanolamine-phosphate [cytosol]

2194. MAR09716
   deoxycholoyl-CoA [endoplasmic reticulum] <=> deoxycholoyl-CoA [cytosol]

2195. MAR01836
   deoxycholoyl-CoA [cytosol] <=> deoxycholoyl-CoA [peroxisome]

2196. MAR09724
   phosphatidate-LD-PC pool [endoplasmic reticulum] => phosphatidate-LD-PC pool [cytosol]

2197. MAR09732
   glycophosphatidylinositol-(GPI)-anchored-protein-precursor [endoplasmic reticulum] <=> glycophosphatidylinositol-(GPI)-anchored-protein-precursor [cytosol]

2198. MAR09731
   glycophosphatidylinositol-(GPI)-anchored-protein-precursor [cytosol] <=> glycophosphatidylinositol-(GPI)-anchored-protein-precursor [extracellular]

2199. 10-Formyltetrahydrofolate Mitochondrial Transport via Diffusion (MAR00038)
   10-formyl-THF [cytosol] <=> 10-formyl-THF [mitochondria]
   Evidence: PMID 11375437

2200. 5-Hydroxy-L-Tryptophan Secretion via Secretory Vesicle (ATP Driven) (MAR00052), EC 1.13.11.52
   5-hydroxy-L-tryptophan [cytosol] + ATP [cytosol] + H2O [cytosol] => 5-hydroxy-L-tryptophan [extracellular] + ADP [cytosol] + H+ [cytosol] + Pi [cytosol]
   Genes: V3C99_017761
   Evidence: PMID 12827358, 15383652

2201. Cholesterol Precursor Intracellular Transport (MAR00054)
   provitamin D3 [endoplasmic reticulum] <=> provitamin D3 [cytosol]

2202. Transport of Cholesta-5, 7-Dien-3Beta-Ol, Active Transport (MAR09988), EC 3.1.1.4
   ATP [cytosol] + H2O [cytosol] + provitamin D3 [cytosol] => ADP [cytosol] + H+ [cytosol] + Pi [cytosol] + provitamin D3 [extracellular]

2203. Transport of Cholesta-5, 7-Dien-3Beta-Ol, Diffusion (MAR09989), EC 3.1.1.4
   provitamin D3 [cytosol] <=> provitamin D3 [extracellular]

2204. Acetyl Coenzyme A Transport (MAR00057)
   acetyl-CoA [cytosol] <=> acetyl-CoA [endoplasmic reticulum]
   Genes: V3C99_013341

2205. Fatty Acid Intracellular Transport (MAR00063)
   (7Z,10Z,13Z,16Z)-docosatetraenoyl-CoA [cytosol] <=> (7Z,10Z,13Z,16Z)-docosatetraenoyl-CoA [peroxisome]

2206. Adrenaline Secretion via Secretory Vesicle (ATP Driven) (MAR00065)
   adrenaline [cytosol] + ATP [cytosol] + H2O [cytosol] => ADP [cytosol] + adrenaline [extracellular] + H+ [cytosol] + Pi [cytosol]
   Genes: V3C99_017761
   Evidence: PMID 12827358, 15383652

2207. V-Type ATPase, H+ Transporting, Lysosomal (MAR00080), EC 3.6.3.14
   ATP [cytosol] + H2O [cytosol] => ADP [cytosol] + H+ [lysosome] + Pi [cytosol]
   Genes: (((V3C99_000311 or V3C99_000312 or V3C99_000789 or V3C99_006957) and V3C99_001118 and V3C99_007562 and V3C99_011683) or ((V3C99_000311 or V3C99_000312 or V3C99_000789 or V3C99_006957) and V3C99_001118 and V3C99_004289 and V3C99_007562 and V3C99_011683) or ((V3C99_000311 or V3C99_000312 or V3C99_000789 or V3C99_006957) and V3C99_007562 and V3C99_011683) or ((V3C99_000311 or V3C99_000312 or V3C99_000789 or V3C99_006957) and V3C99_004289 and V3C99_007562 and V3C99_011683)) and (((V3C99_012365 or V3C99_012367) and V3C99_003055 and V3C99_005101 and V3C99_008328 and V3C99_009210 and V3C99_009670 and V3C99_011680) or ((V3C99_012365 or V3C99_012367) and V3C99_003055 and V3C99_005101 and V3C99_006956 and V3C99_008328 and V3C99_009210 and V3C99_009670 and V3C99_011680) or ((V3C99_012365 or V3C99_012367) and V3C99_003055 and V3C99_006956 and V3C99_008328 and V3C99_009210 and V3C99_009670 and V3C99_011680) or ((V3C99_012365 or V3C99_012367) and V3C99_003055 and V3C99_008328 and V3C99_009210 and V3C99_009670 and V3C99_011680))
   Evidence: PMID 10224039, 12628346

2208. Glucuronidated Compound Transport (MAR00089)
   bilirubin-bisglucuronoside [cytosol] <=> bilirubin-bisglucuronoside [endoplasmic reticulum]

2209. MAR01895
   ATP [endoplasmic reticulum] + bilirubin-bisglucuronoside [endoplasmic reticulum] + H2O [endoplasmic reticulum] => ADP [endoplasmic reticulum] + bilirubin-bisglucuronoside [extracellular] + H+ [endoplasmic reticulum] + Pi [endoplasmic reticulum]
   Genes: V3C99_017265
   Evidence: PMID 16983557, 16847695

2210. Beta-Tocopherol (Vit. E) Transport (MAR00098)
   Beta-Tocopherol [extracellular] => Beta-Tocopherol [cytosol]

2211. Benzoate Transport (Diffusion) (MAR00099), EC 3.5.1.6
   benzoate [extracellular] <=> benzoate [cytosol]

2212. Benzene Transporter, Endoplasmic Reticulum (MAR00100)
   benzoate [cytosol] <=> benzoate [endoplasmic reticulum]

2213. Intracellular Transport of Benzoate (MAR11297)
   benzoate [cytosol] <=> benzoate [mitochondria]

2214. Intracellular Transport (MAR00120), EC 1.1.1.197
   CDP-diacylglycerol-LD-PI pool [cytosol] <=> CDP-diacylglycerol-LD-PI pool [mitochondria]

2215. Fatty Acid Intracellular Transport (MAR00127)
   (7Z,10Z,13Z,16Z,19Z)-docosapentaenoyl-CoA [cytosol] <=> (7Z,10Z,13Z,16Z,19Z)-docosapentaenoyl-CoA [peroxisome]

2216. CO2 Nuclear Transport via Diffusion (MAR00130)
   CO2 [nucleus] <=> CO2 [cytosol]

2217. Crmp Hs Transport (MAR00136), EC 2.7.7.15
   ceramide-1P pool [cytosol] <=> ceramide-1P pool [extracellular]
   Evidence: PMID 15585321

2218. Carnitine Transport Peroxisome to Mitochondria (MAR00138)
   4,8-dimethylnonanoylcarnitine [peroxisome] <=> 4,8-dimethylnonanoylcarnitine [mitochondria]
   Evidence: PMID 12814641, 15464416

2219. Transport of Diacylglycerol, Endoplasmatic Reticulum (MAR00140), EC 3.5.4.4
   1,2-diacylglycerol-LD-TAG pool [endoplasmic reticulum] => 1,2-diacylglycerol-LD-TAG pool [cytosol]

2220. Dihydrofolate Reversible Mitochondrial Transport (MAR00229), EC 2.8.2.2
   dihydrofolate [cytosol] <=> dihydrofolate [mitochondria]
   Evidence: PMID 11375437

2221. Lipid, Flip-Flop Intracellular Transport (MAR01051), EC 6.3.2.17
   farnesyl-PP [peroxisome] <=> farnesyl-PP [cytosol]
   Evidence: PMID 12840657

2222. Transport of Farnesyl Diphosphate into the Endoplasmic Reticulum (MAR08970)
   farnesyl-PP [cytosol] <=> farnesyl-PP [endoplasmic reticulum]
   Note: required for cholesterol synthesis in E.R.

2223. Lipid, Flip-Flop Intracellular Transport (MAR01052), EC 6.3.2.17
   farnesyl-PP [peroxisome] <=> farnesyl-PP [endoplasmic reticulum]
   Evidence: PMID 12121718, 12840657, 14713247

2224. Blood Group Intracellular Transport (MAR01056)
   Ley Glycolipid [extracellular] <=> Ley Glycolipid [cytosol]

2225. Blood Group Intracellular Transport (MAR01060)
   Ley Glycolipid [Golgi apparatus] <=> Ley Glycolipid [cytosol]

2226. Blood Group Intracellular Transport (MAR01076)
   Leb Glycolipid [extracellular] <=> Leb Glycolipid [cytosol]

2227. Blood Group Intracellular Transport (MAR01078), EC 3.2.1.51
   Leb Glycolipid [Golgi apparatus] <=> Leb Glycolipid [cytosol]

2228. Transport of Galactosyl Glucosyl Ceramide (MAR01348), EC 3.2.1.23
   Galactosyl Glucosyl Ceramide [cytosol] <=> Galactosyl Glucosyl Ceramide [Golgi apparatus]

2229. Transport of Galactosyl Glucosyl Ceramide (MAR01349), EC 3.2.1.23
   Galactosyl Glucosyl Ceramide [cytosol] <=> Galactosyl Glucosyl Ceramide [lysosome]

2230. Transport of Guanosine-5'-Diphosphate (MAR01369), EC 2.1.2.10
   GDP [cytosol] <=> GDP [Golgi apparatus]

2231. Secretion of L-Glycerate (MAR01385), EC 1.2.3.5
   (S)-Glycerate [cytosol] => (S)-Glycerate [extracellular]
   Evidence: PMID 9604805

2232. Transport of Trans-Hexadec-2-Enoyl Coenzyme A (MAR01438)
   (2E)-hexadecenoyl-CoA [cytosol] <=> (2E)-hexadecenoyl-CoA [peroxisome]

2233. Hydroxymethylglutaryl Coenzyme A Reversible Peroxisomal Transport (MAR01447)
   HMG-CoA [cytosol] <=> HMG-CoA [peroxisome]
   Evidence: PMID 14713247

2234. 4-Hydroxyretinoic Acid Transport, Nuclear (MAR01455)
   4-hydroxyretinoic acid [cytosol] <=> 4-hydroxyretinoic acid [nucleus]
   Evidence: PMID 1503811

2235. H Transporter, Endoplasmic Reticulum (MAR01461)
   H+ [cytosol] <=> H+ [endoplasmic reticulum]

2236. H Transporter, Peroxisome (MAR01462)
   H+ [cytosol] <=> H+ [peroxisome]

2237. Hypoxanthine Faciliated Transport from Lysosome (MAR01463)
   hypoxanthine [lysosome] <=> hypoxanthine [cytosol]
   Genes: V3C99_006581 or V3C99_006620 or V3C99_008875 or V3C99_017588 or V3C99_018903
   Evidence: PMID 12838422, 15701636, 2925670

2238. MAR08754
   hypoxanthine [cytosol] => hypoxanthine [peroxisome]

2239. Transport of Inosine, Faciliated, Lysosomal (MAR01466)
   inosine [lysosome] <=> inosine [cytosol]
   Genes: V3C99_006581 or V3C99_006620 or V3C99_008875 or V3C99_017588 or V3C99_018903
   Evidence: PMID 12838422, 15701636, 2925670

2240. MAR04844, EC 2.3.1.85
   adenosine [cytosol] + inosine [extracellular] <=> adenosine [extracellular] + inosine [cytosol]
   Genes: V3C99_017408
   Evidence: PMID 1550832, 8438778

2241. MAR04845
   adenosine [extracellular] + Na+ [extracellular] => adenosine [cytosol] + Na+ [cytosol]
   Genes: V3C99_013328
   Evidence: PMID 12856181, 10772724

2242. MAR05032
   adenosine [cytosol] <=> adenosine [extracellular]
   Genes: V3C99_006581 or V3C99_006620 or V3C99_008875 or V3C99_017588 or V3C99_018903
   Evidence: PMID 12838422, 12006583, 14747464, 16595656, 17187757, 17279066, 7479738

2243. MAR06355
   adenosine [extracellular] + 2 Na+ [extracellular] => adenosine [cytosol] + 2 Na+ [cytosol]
   Genes: V3C99_013328
   Evidence: PMID 12856181

2244. MAR05031
   adenosine [cytosol] <=> adenosine [mitochondria]
   Genes: V3C99_006581 or V3C99_006620 or V3C99_008875 or V3C99_017588 or V3C99_018903
   Evidence: PMID 12838422, 12006583, 14747464, 16595656, 17187757, 17279066, 7479738

2245. MAR07714
   adenosine [cytosol] <=> adenosine [lysosome]
   Genes: V3C99_006581 or V3C99_006620 or V3C99_008875 or V3C99_017588 or V3C99_018903

2246. Adenosine Transport Cnt3 (MAR11395)
   adenosine [extracellular] + H+ [extracellular] <=> adenosine [cytosol] + H+ [cytosol]
   Genes: V3C99_013328

2247. MAR05042
   inosine [cytosol] <=> inosine [extracellular]
   Genes: V3C99_006581 or V3C99_006620 or V3C99_008875 or V3C99_017588 or V3C99_018903
   Evidence: PMID 12838422, 12006583, 14747464, 16595656, 17187757, 17279066, 7479738

2248. MAR06353
   inosine [extracellular] + Na+ [extracellular] => inosine [cytosol] + Na+ [cytosol]
   Genes: V3C99_013328
   Evidence: PMID 12856181, 10772724

2249. MAR08910
   inosine [cytosol] <=> inosine [mitochondria]
   Genes: V3C99_006581 or V3C99_006620 or V3C99_008875 or V3C99_017588 or V3C99_018903